A human gene variant entry

Variations
* mutations; OmimVar: 191040

Networks
* Cytoskeleton in muscle cells (nt06539)

Diseases
* Hypertrophic cardiomyopathy (H00292)

The variant described above: TNNC1 mutation
KEGG variant 7134v2, Homo sapiens
Type: Gain of function
Gene: TNNC1  troponin C, slow skeletal and cardiac muscles

References
* Johnston JR et al. The intrinsically disordered C terminus of troponin T binds to troponin C to modulate myocardial force generation. J Biol Chem 294:20054-20069 (2019) doi:10.1074/jbc.RA119.011177
